Target: SIGLEC12
Organism: Homo sapiens
Identifier: Q96PQ1
Protein name: Sialic acid-binding Ig-like lectin 12

Regulation collected from pathway and interaction resources:
IL1RAPL1 (Interleukin-1 receptor accessory protein-like 1) acts on SIGLEC12 [Cellinker; PMID 32589946]
E2F4 (Transcription factor E2F4) regulates transcription of SIGLEC12 [HTRIdb; PMID 17531812]

Intercellular roles and location: adhesion, cell adhesion, cell surface, plasma membrane, plasma membrane transmembrane, receptor, transmembrane, transmembrane predicted